A KEGG ortholog group

Pathways:
Two-component system (map02020)

Functional classification:
KEGG Orthology (KO) > Brite Hierarchies > Protein families: metabolism > Protein kinases
KEGG Orthology (KO) > Brite Hierarchies > Protein families: signaling and cellular processes > Two-component system
Enzymes > 2. Transferases > 2.7  Transferring phosphorus-containing groups > 2.7.13  Protein-histidine kinases > 2.7.13.3  histidine kinase
Protein kinases > Histidine kinases > OmpR family
Two-component system > OmpR family > RstB-RstA

Name of this ortholog: two-component system, OmpR family, sensor histidine kinase RstB
KEGG ortholog K07639
Symbol: rstB
EC: 2.7.13.3

Genes in model organisms:
Escherichia coli K-12 MG1655: rstB
Pseudomonas aeruginosa PAO1: PA1158

Cross-references:
COG: COG0642
GO: 0000155

References:
Yamamoto K et al. Functional characterization in vitro of all two-component signal transduction systems from Escherichia coli. J Biol Chem 280:1448-56 (2005) doi:10.1074/jbc.M410104200
